Organism: Mus musculus
Source: miRTarBase
Content: experimentally tested microRNA to target interactions; genes are those of the organism named

Weak evidence from HITS-CLIP聽, PMID 24038734 (2):
Ankrd69, Thbs1

microRNA: hsa-miR-98-5p
